MNXR180378: Coproporphyrinogen III transport from the cytosol to the chloroplast

Reaction: coproporphyrinogen III (MNXM735625) [side 1] = coproporphyrinogen III (MNXM735625) [side 2]
Mass and charge balanced. Transport between compartments.
Compounds:
- coproporphyrinogen III (MNXM735625; chebi:57309), C36H40N4O8, charge -4, SMILES CC1=C2CC3=C(C)C(CCC(=O)[O-])=C(CC4=C(CCC(=O)[O-])C(C)=C(CC5=C(CCC(=O)[O-])C(C)=C(CC(=C1CCC(=O)[O-])N2)N5)N4)N3

The same reaction in each source database:
- BiGG CPPPG3t_h (Coproporphyrinogen III transport from the cytosol to the chloroplast): Coproporphyrinogen III [chloroplast] = Coproporphyrinogen III [cytosol]
- ModelSEED rxn33815 (TR_met431_c_p): CoproporphyrinogenIII [inside] = CoproporphyrinogenIII [outside]
- ModelSEED rxn33818 (TR_met431_c_m): CoproporphyrinogenIII [inside] = CoproporphyrinogenIII [outside]
